Gfus (MGI:MGI:98857)
Organism: Mus musculus
Type: Gene Ontology causal activity model

Annotated activities:
- Gfus acts causally upstream of or within T cell mediated cytotoxicity [mutant phenotype: PMID 2568889]